SPHK2: pathway-derived functional interactions
Reactome functional interaction network. Organism: Homo sapiens.

SPHK2 acts on [activation] STAT4.
SPHK2 is acted on by [activation] PDGFA.
SPHK2 is acted on by [expression control] MYC.
SPHK2 is functionally linked, without direction, to [same complex, shared input] IL12A, IL12B, IL12RB1, IL12RB2, JAK2, TYK2.